Pathway figure: N-BPs may modulate myeloma progression through their effects on the mevalonate pathway and directly on MM plasma cells, bone marrow cells and immune cells in the bone marrow
Paper: Bisphosphonates as antimyeloma drugs. N D Modi, et al. Leukemia. 2012 Apr;26(4):589-594. PMC3364444, Figure 1
Possible Homo sapiens genes, matched automatically to the figure's text: RHO, IGF1, TNF

Caption: N-BPs may modulate myeloma progression through their effects on the mevalonate pathway and directly on MM plasma cells, bone marrow cells and immune cells in the bone marrow. (a) N-BPs affect cell survival by blocking the key enzyme (that is, FPPS) in the mevalonate pathway required for prenylation of proteins., , (b) N-BPs prevent proliferation of MM plasma cells directly via inhibition of growth factors that promote cell growth and survival within the bone microenvironment and indirectly via inhibition of angiogenesis (left)., , , , , N-BPs enhance host antitumor immune response (right). The dotted line depicts the boundary between the bone microenvironment and the extraskeletal vasculature. bFGF, fibroblast growth factor; FPPS, farnesyl pyrophosphate synthase; HGF, hepatocyte growth factor; IGF-1, insulin-like growth factor-1; N-BP, nitrogen-containing bisphosphonate/aminobisphosphonate; NF-κB, nuclear factor-κB; PDGF, platelet-derived growth factor; TNF-α, tumor necrosis factor-α.
